MNXR129971: reaction in the MetaNetX namespace

Reaction: 2-Aminobenzoyl-KLR + SLKQ-N-(2,4-dinitrophenyl)ethylenediamine = 2-Aminobenzoyl-KLRSLKQ-N-(2,4-dinitrophenyl)ethylenediamine + H2O
Not balanced or not checked.
Compounds:
- 2-Aminobenzoyl-KLR (MNXM162274; sabiorkM:25697)
- SLKQ-N-(2,4-dinitrophenyl)ethylenediamine (MNXM169116; sabiorkM:25648)
- 2-Aminobenzoyl-KLRSLKQ-N-(2,4-dinitrophenyl)ethylenediamine (MNXM165776; sabiorkM:25698)
- H2O (WATER; mnx:WATER), H2O, charge 0, SMILES [H]O[H]
EC numbers: 3.4.21

The same reaction in each source database:
- SABIO-RK 10713: H2O + 2-Aminobenzoyl-KLRSLKQ-N-(2,4-dinitrophenyl)ethylenediamine = SLKQ-N-(2,4-dinitrophenyl)ethylenediamine + 2-Aminobenzoyl-KLR
